N(1)-acetylsperminium(3+) (Homo sapiens): relations recorded in HumanCyc
Pathway Commons derived these pairs by rule from the database's reactions. Any PMIDs belong to those reactions, and may not test the pair.

N(1)-acetylsperminium(3+) is used to produce 3-ammoniopropanal; N(1)-acetylspermidinium(2+).